Organism: Escherichia coli K-12 MG1655
Source: CoryneRegNet 7

Repressed targets (2):
Operon starting at b4240
  - treC (b4239), trehalose-6-phosphate hydrolase: experimental (RegulonDB)
  - treB (b4240), trehalose-specific PTS enzyme IIBC component: site AACGTTCCCGAAACGCA and ATCGTTCAGGAAACGAT, experimental (RegulonDB)

Regulon: treR regulon
Regulator gene: b4241, DNA-binding transcriptional repressor TreR
